Reaction: Carboxyltransferase + accD-mRNA <-> Enzyme-mRNA complex (SABIO-RK)

Escherichia coli: acetyl-CoA carboxytransferase (EC 2.1.3.15), accA (P0ABD5), accD (P0A9Q5). Source: A tale of two functions: enzymatic activity and translational repression by carboxyltransferase (PMID 19965770).
  Carboxyltransferase + accD-mRNA => Enzyme-mRNA complex
  accD-mRNA + Carboxyltransferase => Enzyme-mRNA complex